Organism: Caenorhabditis elegans

Components:
1. bli-3 (Dual oxidase 1, UniProt O61213)
2. doxa-1 (Dual oxidase maturation factor 1, UniProt P34298)
3. tsp-15 (Tetraspanin-15, UniProt Q9XVM9)

EC: 1.6.3.1
Evidence: biological system reconstruction evidence based on inference from background scientific knowledge used in manual assertion (ECO:0005547)
References: PMID 23028364, PMID 11514595

Complex: BLI-3/DOXA-1/TSP-15 dual oxidase complex
Complex Portal accession: CPX-1020

Required for the biogenesis of the reactive oxygen species H2O2. The complex plays a role in cuticle biogenesis and the production of ROS is probably used by the peroxidase mlt-7 for the formation of tyrosine cross-links in cuticle collagens and therefore the stabilisation of the cuticular extracellular matrix.

Properties: Association of doxa-1 and bli-3 at the cell membrane is functionally inactive and recruitment of tsp-15 is required for formation and activation of the functional unit.

Gene Ontology: oxidoreductase complex (GO:1990204); collagen and cuticulin-based cuticle development (GO:0040002); plasma membrane (GO:0005886); peroxidase activity (GO:0004601)